Gluconeogenesis in Giardia intestinalis (Giardia lamblia)

Class: Carbohydrate biosynthesis

Member: Triosephosphate isomerase, UniProt P36186, EC 5.3.1.1, 4.2.3.3
  D-glyceraldehyde 3-phosphate = dihydroxyacetone phosphate [RHEA:18585]
  dihydroxyacetone phosphate = methylglyoxal + phosphate [RHEA:17937]
  Location: Cytoplasm
  Function: Triosephosphate isomerase is an extremely efficient metabolic enzyme that catalyzes the interconversion between dihydroxyacetone phosphate (DHAP) and D-glyceraldehyde-3-phosphate (G3P) in glycolysis and gluconeogenesis.
  Function: It is also responsible for the non-negligible production of methylglyoxal a reactive cytotoxic side-product that modifies and can alter proteins, DNA and lipids.
  Evidence for the pathway: by sequence model
Member: Triosephosphate isomerase, UniProt P36187, EC 5.3.1.1
  D-glyceraldehyde 3-phosphate = dihydroxyacetone phosphate [RHEA:18585]
